Organism: Albidiferax ferrireducens (strain ATCC BAA-621 / DSM 15236 / T118) (Rhodoferax ferrireducens)

Sub-pathway: CMP-3-deoxy-D-manno-octulosonate from 3-deoxy-D-manno-octulosonate and CTP
Step 1 of 1: 3-deoxy-manno-octulosonate cytidylyltransferase, gene kdsB (Rfer_3157), UniProt Q21TN7, EC 2.7.7.38
  3-deoxy-alpha-D-manno-oct-2-ulosonate + CTP = CMP-3-deoxy-beta-D-manno-octulosonate + diphosphate [RHEA:23448]
  Location: Cytoplasm
  Function: Activates KDO (a required 8-carbon sugar) for incorporation into bacterial lipopolysaccharide in Gram-negative bacteria.
  Evidence for the pathway: by sequence model

Pathway: CMP-3-deoxy-D-manno-octulosonate biosynthesis (nucleotide-sugar biosynthesis) in Albidiferax ferrireducens (strain ATCC BAA-621 / DSM 15236 / T118) (Rhodoferax ferrireducens).
